Relations of Homo sapiens HPS6 in Comparative Toxicogenomics Database, through Pathway Commons

HPS6 is affected by Butylparaben [PMID 17121429]; Delta(9)-tetrahydrocannabinol [PMID 29691375]; Lactic Acid [PMID 30851411]; acrylamide [PMID 32763439]; atrazine [PMID 22378314]; benzene [PMID 19162166]; cadmium atom [PMID 24284285]; cannabidiol [PMID 33244087]; chloropicrin [PMID 26352163]; cisplatin [PMID 27392435]; copper(II) sulfate [PMID 19549813]; cyclosporin A [PMID 25562108]; gold molecular entity [PMID 34973136]; iron dichloride [PMID 35984750]; isobutanol [PMID 29432896]; ivermectin [PMID 32959892]; leflunomide [PMID 28988120]; methylmercury chloride [PMID 28001369]; methylparaben [PMID 17121429]; urethane [PMID 28818685]; valproic acid [PMID 29154799].